Curated chemical-gene interactions, Comparative Toxicogenomics Database
Organism: Rattus norvegicus

The compound results in decreased activity of protein:
- Gstp1 (PMID 20637187)

Compound: hypericin (MeSH C004965)
